sucrose-3-(2-methyl)butyryl-4-isovaleroyl-3'-isovalerate (cpd35233) in ModelSEED biochemistry

formula C27H46O14, charge 0, mass 594.652; SMILES CCC(C)C(=O)O[C@@H]1[C@@H](O)[C@@H](O[C@]2(CO)O[C@H](CO)[C@@H](O)[C@@H]2OC(=O)CC(C)C)O[C@H](CO)[C@H]1OC(=O)CC(C)C; InChIKey YUKHDORWTMHOFN-MAKMTIOGSA-N

Synonyms: 3-(2-methylbutanoyl)-3',4-di(3-methylbutanoyl)sucrose; 3-(2-methylbutanoyl)-3',4-di(isovaleryl)sucrose

MetaCyc CPD-19048

Formed in:
- Isovaleryl-CoA + sucrose-3-(2-methylbutyryl)-4-isovalerate <=> CoA + sucrose-3-(2-methyl)butyryl-4-isovaleroyl-3'-isovalerate (rxn59755)
Consumed in:
- Acetyl-CoA + sucrose-3-(2-methyl)butyryl-4-isovaleroyl-3'-isovalerate <=> CoA + sucrose-2-acetyl-3-(2-methyl)butyryl-4-isovaleroyl-3'-isovalerate (rxn58113)
- Isovaleryl-CoA + sucrose-3-(2-methyl)butyryl-4-isovaleroyl-3'-isovalerate <=> CoA + sucrose-3-(2-methyl)butyryl-4-isovaleroyl-1'-isovaleroyl-3'-isovalerate (rxn58912)